Reaction catalysed:
- tellurite + S-adenosyl-L-methionine = methanetellurite + S-adenosyl-L-homocysteine
Rhea reactions: tellurite + S-adenosyl-L-methionine = methanetellurite + S-adenosyl-L-homocysteine (RHEA:34539)

Swiss-Prot proteins (1 in 1 organisms):
- Escherichia coli (strain K12): tehB (P25397)

This is EC 2.1.1.265, tellurite methyltransferase.
Class: Transferases (EC 2.-.-.-) > Transferring one-carbon groups (EC 2.1.-.-) > Methyltransferases (EC 2.1.1.-)
Comments:
- The enzyme is involved in the detoxification of tellurite.
- It can also methylate selenite and selenium dioxide.
